A KEGG ortholog group

## Reactions catalysed
- (25S)-3-Oxocholest-4-en-26-oyl-CoA + Acceptor <=> 3-Oxocholest-4,24-dien-26-oyl-CoA + Reduced acceptor (R13463)

## Pathways
- Steroid degradation (map00984)
- Microbial metabolism in diverse environments (map01120)

The ortholog described above: 3-oxocholest-4-en-26-oyl-CoA dehydrogenase beta subunit
KEGG ortholog K22819
Symbol: fadE27
EC: 1.3.99.-

## Genes in model organisms
- Mycobacterium tuberculosis H37Rv: fadE27

## Cross-references
- COG: COG1960

## References
- Yang M et al. Unraveling Cholesterol Catabolism in Mycobacterium tuberculosis: ChsE4-ChsE5 alpha2beta2 Acyl-CoA Dehydrogenase Initiates beta-Oxidation of 3-Oxo-cholest-4-en-26-oyl CoA. ACS Infect Dis 1:110-125 (2015) PMID:26161441
